a tetraketide-[streptovaricin PKS] (cpd48965) in ModelSEED biochemistry

formula C29H43N4O13PR2S, charge 0; SMILES *[NH2+][C@@H](COP(=O)([O-])OCC(C)(C)[C@@H](O)C(=O)NCCC(=O)NCCSC(=O)C(C)C(=O)CC(=O)C(C)C(O)c1cc(N)cc(O)c1)C(*)=O

Synonyms: a 7-(3-amino-5-hydroxyphenyl)-7-hydroxy-2,6-dimethyl-3,5-dioxoheptanoyl-[streptovaricin PKS]

MetaCyc Tetraketide-Streptovaricin-PKS

Formed in:
- NADPH + 4 H+ + Malonyl-CoA + 2 D-methylmalonyl-CoA + 3-amino-5-hydroxybenzoyl-[streptovaricin PKS] <=> NADP + 3 CoA + 3 CO2 + a tetraketide-[streptovaricin PKS] (rxn57829)
Consumed in:
- NADPH + O2 + H+ + a tetraketide-[streptovaricin PKS] <=> H2O + NADP + 7-(3-amino-2,5-dihydroxyphenyl)-7-hydroxy-2,6-dimethyl-3,5-dioxoheptanoyl-[streptovaricin PKS] (rxn58109)